Pathway: isopentenyl diphosphate biosynthesis via DXP pathway
Organism: Pseudothermotoga lettingae (strain ATCC BAA-301 / DSM 14385 / NBRC 107922 / TMO) (Thermotoga lettingae)

Class: Isoprenoid biosynthesis

Sub-pathway: isopentenyl diphosphate from 1-deoxy-D-xylulose 5-phosphate
Step 1 of 6: 1-deoxy-D-xylulose 5-phosphate reductoisomerase, gene dxr (Tlet_0658), UniProt A8F4Z0, EC 1.1.1.267
  1-deoxy-D-xylulose 5-phosphate + NADPH + H(+) => 2-C-methyl-D-erythritol 4-phosphate + NADP(+) [RHEA:13717]
  Cofactors: Mg(2+), Mn(2+)
  Evidence for the pathway: by sequence model
Step 3 of 6: 4-diphosphocytidyl-2-C-methyl-D-erythritol kinase, gene ispE (Tlet_1489), UniProt A8F7B1, EC 2.7.1.148
  4-CDP-2-C-methyl-D-erythritol + ATP = 4-CDP-2-C-methyl-D-erythritol 2-phosphate + ADP + H(+) [RHEA:18437]
  Function: Catalyzes the phosphorylation of the position 2 hydroxy group of 4-diphosphocytidyl-2C-methyl-D-erythritol.
  Evidence for the pathway: by sequence model
Step 5 of 6: 4-hydroxy-3-methylbut-2-en-1-yl diphosphate synthase (flavodoxin), gene ispG (Tlet_0656), UniProt A8F4Y8, EC 1.17.7.3
  (2E)-4-hydroxy-3-methylbut-2-enyl diphosphate + oxidized [flavodoxin] + H2O + 2 H(+) = 2-C-methyl-D-erythritol 2,4-cyclic diphosphate + reduced [flavodoxin] [RHEA:43604]
  Cofactors: [4Fe-4S] cluster
  Function: Converts 2C-methyl-D-erythritol 2,4-cyclodiphosphate (ME-2,4cPP) into 1-hydroxy-2-methyl-2-(E)-butenyl 4-diphosphate.
  Evidence for the pathway: by sequence model
Step 6 of 6: 4-hydroxy-3-methylbut-2-enyl diphosphate reductase, gene ispH (Tlet_1650), UniProt A8F7S0, EC 1.17.7.4
  isopentenyl diphosphate + 2 oxidized [2Fe-2S]-[ferredoxin] + H2O = (2E)-4-hydroxy-3-methylbut-2-enyl diphosphate + 2 reduced [2Fe-2S]-[ferredoxin] + 2 H(+) [RHEA:24488]
  dimethylallyl diphosphate + 2 oxidized [2Fe-2S]-[ferredoxin] + H2O = (2E)-4-hydroxy-3-methylbut-2-enyl diphosphate + 2 reduced [2Fe-2S]-[ferredoxin] + 2 H(+) [RHEA:24825]
  Cofactors: [4Fe-4S] cluster
  Evidence for the pathway: by sequence model
